Organism: Homo sapiens
EC: 1.1.1.300

Function
Catalyzes the reduction of all-trans-retinal to all-trans-retinol in the presence of NADPH.

Reactions catalysed
11-cis-Retinaldehyde + NADP => Retinal + NADPH

Enzyme or complex: Short-chain dehydrogenase/reductase 3 (DHRS3, UniProt O75911)